Pathway figure: Molecular Pathogenesis and Extraovarian Origin of Epithelial Ovarian Cancer. Shifting the Paradigm
Paper: Molecular Pathogenesis and Extraovarian Origin of Epithelial Ovarian Cancer. Shifting the Paradigm. Robert J. Kurman, et al. Hum Pathol. ;42(7):918-931. PMC3148026, F8

Caption: Development of low-grade [type I pathway with KRAS or BRAF mutation) and high-grade serous carcinoma [type II pathway with TP53 mutation] from tubal epithelium by way of a cortical inclusion cyst and cystadenoma or an intraepithelial carcinoma (STIC) implanting directly on the ovary developing into a high-grade serous carcinoma. Reprinted with permission from American J Surg Pathol 2010;34:433-443. .
